Drug group: Dexamethasone
KEGG drug group DG00011

[Class]
  Anti-inflammatory
  DG01955  Corticosteroid
  DG02068  Glucocorticoid
  Metabolizing enzyme substrate
  DG01633  CYP3A/CYP3A4 substrate
  DG02913  CYP3A4 substrate
  Metabolizing enzyme inducer
  DG02853  CYP3A/CYP3A4 inducer
  DG01635  CYP3A4 inducer

[Members]
  D00292  Dexamethasone (JP19/USP/INN)  <JP/US>
  D00975  Dexamethasone sodium phosphate (JAN/USP)  <JP/US>
  D01510  Dexamethasone metasulfobenzoate sodium (JAN)  <JP>
  D01615  Dexamethasone palmitate (JAN)  <JP>
  D01632  Dexamethasone dipropionate (USAN); Dexamethasone propionate (JAN)  <JP>
  D01948  Dexamethasone valerate (JAN)  <JP>
  D02174  Dexamethasone acetate (JAN/USP)
  D02591  Dexamethasone acefurate (USAN/INN)
  D02592  Dexamethasone beloxil (USAN)
  D07073  Dexamethasone cipecilate (JAN/INN)  <JP>
  D07796  Dexamethasone 21-acetate
  D07797  Dexamethasone isonicotinate
  D07798  Dexamethasone sodium hemisulfate
  D07799  Dexamethasone 21-tebutate
  D07800  Dexamethasone 21-valerate
  D07801  Dexamethasone phenylpropionate
  D07802  Dexamethasone phosphate

[Comment]
  ATC code: A01AC02 C05AA09 D07AB19 D07XB05 D10AA03 H02AB02 R01AD03 S01BA01 S01CB01 S02BA06 S03BA01
